MNXR201804: reaction in the MetaNetX namespace

Reaction: 3',3',3'-c-tri-AMP (MNXM1377787) + H2O (WATER) = A[3'-5']pA[3'-5']pAp[3'] (MNXM1377790) + H(+) (MNXM1)
Mass and charge balanced.
Compounds:
- 3',3',3'-c-tri-AMP (MNXM1377787; chebi:192523), C30H33N15O18P3, charge -3, SMILES NC1=NC=NC2=C1N=CN2[C@@H]1O[C@@H]2COP(=O)([O-])O[C@H]3[C@@H](O)[C@H](N4C=NC5=C4N=CN=C5N)O[C@@H]3COP(=O)([O-])O[C@H]3[C@@H](O)[C@H](N4C=NC5=C4N=CN=C5N)O[C@@H]3COP(=O)([O-])O[C@H]2[C@H]1O
- H2O (WATER; mnx:WATER), H2O, charge 0, SMILES [H]O[H]
- A[3'-5']pA[3'-5']pAp[3'] (MNXM1377790; chebi:192530), C30H34N15O19P3, charge -4, SMILES NC1=NC=NC2=C1N=CN2[C@@H]1O[C@H](COP(=O)([O-])O[C@H]2[C@@H](O)[C@H](N3C=NC4=C3N=CN=C4N)O[C@@H]2COP(=O)([O-])O[C@H]2[C@@H](O)[C@H](N3C=NC4=C3N=CN=C4N)O[C@@H]2CO)[C@@H](OP(=O)([O-])[O-])[C@H]1O
- H(+) (MNXM1; mnx:PROTON), H, charge 1, SMILES [H+]

The same reaction in each source database:
- Rhea 72859: 3',3',3'-c-tri-AMP + H2O = A[3'-5']pA[3'-5']pAp[3'] + H(+)
